# Dihydroxyacetone phosphate acyltransferase (gene GNPAT, UniProt O15228, HMDBP01543, locus 1q42); also called Acyl-CoA:dihydroxyacetonephosphateacyltransferase, DAP-AT, DHAP-AT, Glycerone-phosphate O-acyltransferase

Organism: Homo sapiens
Type: enzyme
EC: 2.3.1.42
Location: Peripheral membrane protein; Matrix side; Peroxisome membrane
General function: Lipid transport and metabolism
Domains: Acyltransferase (PF01553)

## Reactions
Acyl-CoA+Dihydroxyacetone phosphate = Coenzyme A+acylglycerone phosphate (experimental data; R01013)

## Pathways
Glycerophospholipid metabolism (map00564); Peroxisome (map04146); Plasmalogen Synthesis (SMP00479)

## Associated metabolites
Dihydroxyacetone phosphate; Coenzyme A; Palmityl-CoA; Heptadecanoyl CoA; Stearoyl-CoA; Eicosanoyl-CoA; Acetyl-CoA; Propionyl-CoA; Butyryl-CoA; Pentanoyl-CoA; Heptanoyl-CoA; Octanoyl-CoA; Nonanoyl-CoA; Decanoyl-CoA (n-C10:0CoA); Undecanoyl-CoA; Lauroyl-CoA; Tetracosanoyl-CoA; Crotonoyl-CoA; Glutaconyl-CoA; trans-2-Hexenoyl-CoA; (2E)-Octenoyl-CoA; (2E)-Decenoyl-CoA; (2E)-Tetradecenoyl-CoA; 3Z-dodecenoyl-CoA; (2E)-Dodecenoyl-CoA; Isobutyryl-CoA; 2-Methylhexanoyl-CoA; Isovaleryl-CoA; Pristanoyl-CoA; 2-Methylbutyryl-CoA; Acrylyl-CoA; (2E)-Hexadecenoyl-CoA; trans-Octadec-2-enoyl-CoA; Hexanoyl-CoA; Dihydroxyacetone Phosphate Acyl Ester

## Gene Ontology
Biological process: response to nutrient; phosphatidic acid biosynthetic process; synapse assembly; response to starvation; cellular membrane organization; cerebellum morphogenesis; paranodal junction assembly; ether lipid biosynthetic process; response to fatty acid; response to drug
Cellular component: mitochondrion; peroxisomal matrix; peroxisomal membrane
Function: transferase activity, transferring acyl groups other than amino-acyl groups; transferase activity, transferring acyl groups; transferase activity; catalytic activity; acyltransferase activity
Molecular function: glycerol-3-phosphate O-acyltransferase activity; glycerone-phosphate O-acyltransferase activity; palmitoyl-CoA hydrolase activity
Process: metabolic process

## References
PMID 15489334, PMID 16710414, PMID 19608861, PMID 11152660, PMID 9459311, PMID 9536089, PMID 11237722